L-isoleucine biosynthesis in Methanococcus maripaludis (strain C5 / ATCC BAA-1333)

Class: Amino-acid biosynthesis

Sub-pathway: L-isoleucine from 2-oxobutanoate
Step 2 of 4: Ketol-acid reductoisomerase (NADP(+)), gene ilvC (MmarC5_0922), UniProt A4FYE4, EC 1.1.1.86
  (2R)-2,3-dihydroxy-3-methylbutanoate + NADP(+) = (2S)-2-acetolactate + NADPH + H(+) [RHEA:22068]
  (2R,3R)-2,3-dihydroxy-3-methylpentanoate + NADP(+) = (S)-2-ethyl-2-hydroxy-3-oxobutanoate + NADPH + H(+) [RHEA:13493]
  Cofactors: Mg(2+)
  Evidence for the pathway: by sequence model
Step 3 of 4: Dihydroxy-acid dehydratase, gene ilvD (MmarC5_1356), UniProt A4FZM0, EC 4.2.1.9
  (2R)-2,3-dihydroxy-3-methylbutanoate => 3-methyl-2-oxobutanoate + H2O [RHEA:24809]
  (2R,3R)-2,3-dihydroxy-3-methylpentanoate => (S)-3-methyl-2-oxopentanoate + H2O [RHEA:27694]
  Cofactors: [2Fe-2S] cluster, Mg(2+)
  Function: Functions in the biosynthesis of branched-chain amino acids. Catalyzes the dehydration of (2R,3R)-2,3-dihydroxy-3-methylpentanoate (2,3-dihydroxy-3-methylvalerate) into 2-oxo-3-methylpentanoate (2-oxo-3-methylvalerate) and of (2R)-2,3-dihydroxy-3-methylbutanoate (2,3-dihydroxyisovalerate) into 2-oxo-3-methylbutanoate (2-oxoisovalerate), the penultimate precursor to L-isoleucine and L-valine, respectively.
  Evidence for the pathway: by sequence model
